L-kynurenine degradation in Bacillus thuringiensis (strain Al Hakam)

Class: Amino-acid degradation

Sub-pathway: L-alanine and anthranilate from L-kynurenine
Step 1 of 1: Kynureninase, gene kynU (BALH_2478), UniProt A0REX2, EC 3.7.1.3
  L-kynurenine + H2O = anthranilate + L-alanine + H(+) [RHEA:16813]
  3-hydroxy-L-kynurenine + H2O = 3-hydroxyanthranilate + L-alanine + H(+) [RHEA:25143]
  Cofactors: pyridoxal 5'-phosphate
  Function: Catalyzes the cleavage of L-kynurenine (L-Kyn) and L-3-hydroxykynurenine (L-3OHKyn) into anthranilic acid (AA) and 3-hydroxyanthranilic acid (3-OHAA), respectively.
  Evidence for the pathway: by sequence model
